1-trifluoromethoxyphenyl-3-(1-propionylpiperidine-4-yl)urea
organism not stated, Comparative Toxicogenomics Database, MeSH C581572

1-trifluoromethoxyphenyl-3-(1-propionylpiperidine-4-yl)urea results in decreased activity of protein:
- EPHX2 (PMID 30890645)
